# Heterotrimeric G protein complex (GNAI1, GNB1, GNG11)

Organism: Homo sapiens
Source: CORUM
Cell line: Sf9 cells
Purification: coimmunoprecipitation
Reference: PMID 25733868

Subunits (3):
- GNAI1 (G protein subunit alpha i1): Guanine nucleotide-binding protein G(i) subunit alpha-1
- GNB1 (G protein subunit beta 1): Guanine nucleotide-binding protein G(I)/G(S)/G(T) subunit beta-1
- GNG11 (G protein subunit gamma 11): Guanine nucleotide-binding protein G(I)/G(S)/G(O) subunit gamma-11

Synonyms: GNAI1-GNB1-GNG11 complex; G protein alpha-beta-gamma trimer; G-protein alphai1-beta1-gamma11 complex
Functions: heterotrimeric G-protein complex; signal transduction; regulation of G protein-coupled receptor signaling pathway
